Regulon: rcsB regulon
Species: Escherichia coli str. K-12 substr. MG1655
Database: Abasy Atlas
Regulator gene: b2217, DNA-binding transcriptional activator RcsB

Activated targets (27):
- lolA (b0891), periplasmic chaperone, effects translocation of lipoproteins from inner membrane to outer: strong evidence
- RcsB-BglJ: strong evidence
- ydeP (b1501), acid resistance protein: strong evidence
- ydeO (b1499), YdeO DNA-binding transcriptional dual regulator: strong evidence
- rseB (b2571): strong evidence
- rseC (b2570), SoxR and σE factor regulatory protein RseC: strong evidence
- rseA (b2572), anti-sigma factor: strong evidence
- rseD, rpoE leader peptide: strong evidence
- RcsAB: strong evidence
- rpoE (b2573), RNA polymerase, sigma 24 (sigma E) factor: strong evidence
- rarA (b0892), recombination factor: strong evidence
- osmC (b1482), osmotically inducible peroxidase OsmC: strong evidence
- osmB (b1283), OsmB osmotically inducible lipoprotein: strong evidence
- gadB (b1493), glutamate decarboxylase B subunit: strong evidence
- gadC (b1492), glutamic acid:4-aminobutyrate antiporter: strong evidence
- hdeD (b3511), acid-resistance membrane protein: strong evidence
- hdeB (b3509), acid stress chaperone: strong evidence
- hdeA (b3510), acid-resistance protein, possible chaperone: strong evidence
- GadE-RcsB: strong evidence
- yhiD (b3508), predicted Mg(2+) transport ATPase: strong evidence
- sra (b1480), 30S ribosomal subunit protein S22: strong evidence
- ftsA (b0094), essential cell division protein FtsA: strong evidence
- b4431, ncRNA: strong evidence
- b4452, ncRNA: strong evidence
- safA (b1500), two-component system connector protein: strong evidence
- bdm (b1481), biofilm-dependent modulation protein: strong evidence
- ftsZ (b0095), essential cell division protein FtsZ: strong evidence

Repressed targets (2):
- gadA (b3517), glutamate decarboxylase A subunit: strong evidence
- gadX (b3516), GadX DNA-binding transcriptional dual regulator: strong evidence
